Schematic model for the involvement of TAK1-NLK in IL-1Beta-triggered ATF5 stabilization and C/EBP activation
Stabilization of ATF5 by TAK1–Nemo-Like Kinase Critically Regulates the Interleukin-1β-Stimulated C/EBP Signaling Pathway. Ze-Yan Zhang, et al. Mol Cell Biol. 2015 Mar;35(5):778-788. PMC4323494, F9

Schematic model for the involvement of TAK1-NLK in IL-1β-triggered ATF5 stabilization and C/EBP activation.

Candidate Homo sapiens genes, from OCR of the figure and alias matching: IL1B, TAB2, TAB1, NLK, ATF5, EBP
Candidate Mus musculus genes, from OCR of the figure and alias matching: Il1b, Tab2, Tab1, Nlk, Atf5, Ebp
